MNXR123947: ABC-type lipid A-core oligosaccharide transporter

Reaction: a lipid A-core oligosaccharide [side 1] + H(+) [side 2] + ADP [side 2] + phosphate [side 2] = a lipid A-core oligosaccharide [side 2] + ATP [side 2] + H2O [side 2]
Mass and charge balanced. Transport between compartments.
Compounds:
- a lipid A-core oligosaccharide (MNXM1096809; metacycM:LOS)
- H(+) (MNXM1; mnx:PROTON), H, charge 1, SMILES [H+]
- ADP (MNXM40333; chebi:456216), C10H12N5O10P2, charge -3, SMILES NC1=NC=NC2=C1N=CN2[C@@H]1O[C@H](COP(=O)([O-])OP(=O)([O-])[O-])[C@@H](O)[C@H]1O
- phosphate (MNXM9; chebi:43474), HO4P, charge -2, SMILES [H]OP(=O)([O-])[O-]
- ATP (MNXM3; chebi:30616), C10H12N5O13P3, charge -4, SMILES NC1=NC=NC2=C1N=CN2[C@@H]1O[C@H](COP(=O)([O-])OP(=O)([O-])OP(=O)([O-])[O-])[C@@H](O)[C@H]1O
- H2O (WATER; mnx:WATER), H2O, charge 0, SMILES [H]O[H]
EC numbers: 7.5.2.6 (ABC-type lipid A-core oligosaccharide transporter)

The same reaction in each source database:
- MetaCyc TRANS-RXN-236: a lipid A-core oligosaccharide [inside] + ATP [inside] + H2O [inside] => a lipid A-core oligosaccharide [outside] + ADP [inside] + phosphate [inside] + H+ [inside]
